Organism: Mus musculus
Source: CORUM 5.0

Subunits:
- Cav1
- Esr1
- Vdac1

Complex: Cav1-Esr1-Vdac1 complex